MNXR205564: reaction in the MetaNetX namespace

Reaction: NADH (MNXM10) + diphosphate (MNXM11) + propanoyl-CoA (MNXM1364266) + 11'-Carboxy-alpha-tocotrienol (MNXM33075) + AMP (MNXM728294) + H2O2 (MNXM732620) = 13'-carboxy-alpha-tocotrienol (MNXM33314) + ATP (MNXM3) + CoA (MNXM727276) + O2 (MNXM735438) + NAD(+) (MNXM8) + H2O (WATER)
Not balanced or not checked.
Compounds:
- NADH (MNXM10; chebi:57945), C21H27N7O14P2, charge -2, SMILES NC(=O)C1=CN([C@@H]2O[C@H](COP(=O)([O-])OP(=O)([O-])OC[C@H]3O[C@@H](N4C=NC5=C4N=CN=C5N)[C@H](O)[C@@H]3O)[C@@H](O)[C@H]2O)C=CC1
- diphosphate (MNXM11; chebi:33019), HO7P2, charge -3, SMILES [H]OP(=O)([O-])OP(=O)([O-])[O-]
- propanoyl-CoA (MNXM1364266; chebi:57392), C24H36N7O17P3S, charge -4, SMILES CCC(=O)SCCNC(=O)CCNC(=O)[C@H](O)C(C)(C)COP(=O)([O-])OP(=O)([O-])OC[C@H]1O[C@@H](N2C=NC3=C2N=CN=C3N)[C@H](O)[C@@H]1OP(=O)([O-])[O-]
- 11'-Carboxy-alpha-tocotrienol (MNXM33075; chebi:175317), C26H38O4, charge 0, SMILES CC1=C(C)C2=C(CC[C@@](C)(CC/C=C(\C)CC/C=C(\C)CCC(=O)O)O2)C(C)=C1O
- AMP (MNXM728294; chebi:456215), C10H12N5O7P, charge -2, SMILES NC1=NC=NC2=C1N=CN2[C@@H]1O[C@H](COP(=O)([O-])[O-])[C@@H](O)[C@H]1O
- H2O2 (MNXM732620; chebi:16240), H2O2, charge 0, SMILES [H]OO[H]
- 13'-carboxy-alpha-tocotrienol (MNXM33314; chebi:139535), C29H42O4, charge 0, SMILES CC1=C(C)C2=C(CC[C@@](C)(CC/C=C(/C)CC/C=C(/C)CC/C=C(\C)C(=O)O)O2)C(C)=C1O
- ATP (MNXM3; chebi:30616), C10H12N5O13P3, charge -4, SMILES NC1=NC=NC2=C1N=CN2[C@@H]1O[C@H](COP(=O)([O-])OP(=O)([O-])OP(=O)([O-])[O-])[C@@H](O)[C@H]1O
- CoA (MNXM727276; chebi:57287), C21H32N7O16P3S, charge -4, SMILES CC(C)(COP(=O)([O-])OP(=O)([O-])OC[C@H]1O[C@@H](N2C=NC3=C2N=CN=C3N)[C@H](O)[C@@H]1OP(=O)([O-])[O-])[C@@H](O)C(=O)NCCC(=O)NCCS
- O2 (MNXM735438; chebi:15379), O2, charge 0, SMILES O=O
- NAD(+) (MNXM8; chebi:57540), C21H26N7O14P2, charge -1, SMILES NC(=O)C1=CC=C[N+]([C@@H]2O[C@H](COP(=O)([O-])OP(=O)([O-])OC[C@H]3O[C@@H](N4C=NC5=C4N=CN=C5N)[C@H](O)[C@@H]3O)[C@@H](O)[C@H]2O)=C1
- H2O (WATER; mnx:WATER), H2O, charge 0, SMILES [H]O[H]

The same reaction in each source database:
- VMH HMR_6432: Water + O2 + 3 h + Nicotinamide adenine dinucleotide + Coenzyme A + ATP + 13-carboxy-alpha-tocotrienol => Nicotinamide adenine dinucleotide - reduced + Propanoyl-CoA + AMP + Diphosphate + Hydrogen peroxide + 11-Carboxy-alpha-tocotrienol
